# mml-miR-34a-5p

Organism: Macaca nemestrina
Source: miRTarBase
Content: experimentally tested microRNA to target interactions; genes are those of the organism named

Repressed targets with strong evidence (1):
- SIRT1 (sirtuin 1): qRT-PCR, Luciferase reporter assay, In situ hybridization, Western blot; PMID 25452565
